ADP-L-glycero-beta-D-manno-heptose biosynthesis in Coxiella burnetii (strain RSA 331 / Henzerling II)

Class: Nucleotide-sugar biosynthesis

Sub-pathway: ADP-L-glycero-beta-D-manno-heptose from D-glycero-beta-D-manno-heptose 7-phosphate
Step 1 of 4: Bifunctional protein HldE, gene hldE (COXBURSA331_A1838), UniProt A9N9S2, EC 2.7.1.167, 2.7.7.70
  D-glycero-beta-D-manno-heptose 7-phosphate + ATP = D-glycero-beta-D-manno-heptose 1,7-bisphosphate + ADP + H(+) [RHEA:27473]
  D-glycero-beta-D-manno-heptose 1-phosphate + ATP + H(+) = ADP-D-glycero-beta-D-manno-heptose + diphosphate [RHEA:27465]
  Evidence for the pathway: by sequence model
Step 3 of 4: Bifunctional protein HldE, gene hldE (COXBURSA331_A1838), UniProt A9N9S2, EC 2.7.1.167, 2.7.7.70
  D-glycero-beta-D-manno-heptose 7-phosphate + ATP = D-glycero-beta-D-manno-heptose 1,7-bisphosphate + ADP + H(+) [RHEA:27473]
  D-glycero-beta-D-manno-heptose 1-phosphate + ATP + H(+) = ADP-D-glycero-beta-D-manno-heptose + diphosphate [RHEA:27465]
  Evidence for the pathway: by sequence model
